RHEA:48912: a ganglioside GD1a + CMP-N-acetyl-beta-neuraminate = a ganglioside GT1a + CMP + H(+)

Participants:
- a ganglioside GD1a [α-N-acetylneuraminosyl-(2→3)-β-D-galactosyl-(1→3)-N-acetyl-β-D-galactosaminyl-(1→4)-[α-N-acetylneuraminosyl-(2→3)]-β-D-galactosyl-(1→4)-β-D-glucosyl-(1↔1')-ceramide(2−)]: CHEBI:82637; formula C52H82N4O39R2, charge -2; SMILES *C(=O)N[C@@H](CO[C@@H]1O[C@H](CO)[C@@H](O[C@@H]2O[C@H](CO)[C@H](O[C@@H]3O[C@H](CO)[C@H](O)[C@H](O[C@@H]4O[C@H](CO)[C@H](O)[C@H](O[C@]5(C(=O)[O-])C[C@H](O)[C@@H](NC(C)=O)[C@H]([C@H](O)[C@H](O)CO)O5)[C@H]4O)[C@H]3NC(C)=O)[C@H](O[C@]3(C(=O)[O-])C[C@H](O)[C@@H](NC(C)=O)[C@H]([C@H](O)[C@H](O)CO)O3)[C@H]2O)[C@H](O)[C@H]1O)[C@@H](*)O
- CMP-N-acetyl-beta-neuraminate [CMP-N-acetyl-β-neuraminate(2−)]: CHEBI:57812; formula C20H29N4O16P, charge -2; SMILES CC(=O)N[C@H]1[C@H]([C@H](O)[C@H](O)CO)O[C@](OP(=O)([O-])OC[C@H]2O[C@@H](n3ccc(N)nc3=O)[C@H](O)[C@@H]2O)(C(=O)[O-])C[C@@H]1O
- a ganglioside GT1a [α-Neu5Ac-(2→8)-α-Neu5Ac-(2→3)-β-D-Gal-(1→3)-β-D-GalNAc-(1→4)-[α-Neu5Ac-(2→3)]-β-D-Gal-(1→4)-β-D-Glc-(1↔1')-Cer(3−)]: CHEBI:90501; formula C63H98N5O47R2, charge -3; SMILES *C(=O)N[C@@H](CO[C@@H]1O[C@H](CO)[C@@H](O[C@@H]2O[C@H](CO)[C@H](O[C@@H]3O[C@H](CO)[C@H](O)[C@H](O[C@@H]4O[C@H](CO)[C@H](O)[C@H](O[C@]5(C(=O)[O-])C[C@H](O)[C@@H](NC(C)=O)[C@H]([C@H](O)[C@@H](CO)O[C@]6(C(=O)[O-])C[C@H](O)[C@@H](NC(C)=O)[C@H]([C@H](O)[C@H](O)CO)O6)O5)[C@H]4O)[C@H]3NC(C)=O)[C@H](O[C@]3(C(=O)[O-])C[C@H](O)[C@@H](NC(C)=O)[C@H]([C@H](O)[C@H](O)CO)O3)[C@H]2O)[C@H](O)[C@H]1O)[C@@H](*)O
- CMP [cytidine 5'-monophosphate(2−)]: CHEBI:60377; formula C9H12N3O8P, charge -2; SMILES Nc1ccn([C@@H]2O[C@H](COP(=O)([O-])[O-])[C@@H](O)[C@H]2O)c(=O)n1
- H(+) [hydron]: CHEBI:15378; formula H, charge 1; SMILES [H+]
Reaction SMILES (left to right): *C(=O)N[C@@H](CO[C@@H]1O[C@H](CO)[C@@H](O[C@@H]2O[C@H](CO)[C@H](O[C@@H]3O[C@H](CO)[C@H](O)[C@H](O[C@@H]4O[C@H](CO)[C@H](O)[C@H](O[C@]5(C(=O)[O-])C[C@H](O)[C@@H](NC(C)=O)[C@]([H])([C@H](O)[C@H](O)CO)O5)[C@H]4O)[C@H]3NC(C)=O)[C@H](O[C@]3(C(=O)[O-])C[C@H](O)[C@@H](NC(C)=O)[C@]([H])([C@H](O)[C@H](O)CO)O3)[C@H]2O)[C@H](O)[C@H]1O)[C@@H](*)O.[H][C@@]1([C@H](O)[C@H](O)CO)O[C@](OP(=O)([O-])OC[C@H]2O[C@@H](N3C=CC(N)=NC3=O)[C@H](O)[C@@H]2O)(C(=O)[O-])C[C@H](O)[C@H]1NC(C)=O>>*C(=O)N[C@@H](CO[C@@H]1O[C@H](CO)[C@@H](O[C@@H]2O[C@H](CO)[C@H](O[C@@H]3O[C@H](CO)[C@H](O)[C@H](O[C@@H]4O[C@H](CO)[C@H](O)[C@H](O[C@]5(C(=O)[O-])C[C@H](O)[C@@H](NC(C)=O)[C@]([H])([C@H](O)[C@@H](CO)O[C@]6(C(=O)[O-])C[C@H](O)[C@@H](NC(C)=O)[C@]([H])([C@H](O)[C@H](O)CO)O6)O5)[C@H]4O)[C@H]3NC(C)=O)[C@H](O[C@]3(C(=O)[O-])C[C@H](O)[C@@H](NC(C)=O)[C@H]([C@H](O)[C@H](O)CO)O3)[C@H]2O)[C@H](O)[C@H]1O)[C@@H](*)O.NC1=NC(=O)N([C@@H]2O[C@H](COP(=O)([O-])[O-])[C@@H](O)[C@H]2O)C=C1.[H+]
Status: approved, chemically balanced.
Gene Ontology function: GO:0003828 alpha-N-acetylneuraminate alpha-2,8-sialyltransferase activity
Specific form of: an N-acetyl-alpha-neuraminyl-(2->3)-beta-D-galactosyl derivative + CMP-N-acetyl-beta-neuraminate = an N-acetyl-alpha-neuraminyl-(2->8)-N-acetyl-alpha-neuraminyl-(2->3)-beta-D-galactosyl derivative + CMP + H(+) (RHEA:19313)
General form of 1 reaction(s):
- a ganglioside GD1a (d18:1(4E)) + CMP-N-acetyl-beta-neuraminate = a ganglioside GT1a (d18:1(4E)) + CMP + H(+) (RHEA:41768)

Enzymes curated in Swiss-Prot (3 proteins, 3 organisms):
- Mus musculus (Mouse): St8sia6, Alpha-2,8-sialyltransferase 8F (Q8K4T1; experimental; PMID:11980897)
- Homo sapiens (Human): ST8SIA6, Alpha-2,8-sialyltransferase 8F (P61647; by similarity)
- Pan troglodytes (Chimpanzee): ST8SIA6, Alpha-2,8-sialyltransferase 8F (P61648; by similarity)

Literature: PMID:8082783, PMID:8706663, PMID:8910600, PMID:11980897, PMID:9199191
